Treatment-resistant gastric cancer
Key event 1651, AOP-Wiki

Level of organisation: Tissue
Organ: organ
Component: process regulation of cellular response to drug (GO:2001038), action occurrence
Upstream events: Epithelial Mesenchymal Transition
Taxa (evidence): Homo sapiens (high)
Life stages: All life stages (high)
Sex: Unspecific (high)

Part of:
- Increase in reactive oxygen species (ROS) leading to human treatment-resistant gastric cancer (AOP 298, as adverse outcome)

How it works:
It is known that diffuse-type gastric cancer, which has a poor prognosis, is treatment-resistant and more malignant compared to intestinal-type gastric cancer (Tanabe et al., 2014). Drug resistance is involved in EMT, which is an important phenomenon exhibiting features similar to cancer stem cells (CSCs) (Du & Shim, 2016).
EMT is involved in metastasis and cancer therapy resistance (Smith & Bhowmick, 2016).

How it is measured or detected:
Treatment-resistant gastric cancer and EMT can be detected with biomarkers (Zeisberg & Neilson, 2009).
Treatment-resistant gastric cancer which exhibits EMT phenotype can be detected as the increased level of the transcription factors, zinc finger E-box-binding homeobox 1/2 (ZEB1/2), SNAI1/2, and TWIST2 which are associated with the activation of EMT-related genes (Tanabe et al., 2022a and 2022b).

Taxonomic applicability:
Drug resistance occurs in Homo sapiens (Du & Shim, 2016).

References:
Du, B., & Shim, J. S. (2016). Targeting Epithelial-Mesenchymal Transition (EMT) to Overcome Drug Resistance in Cancer. Molecules, 21(7). doi:10.3390/molecules21070965
Smith, B. N., & Bhowmick, N. A. (2016). Role of EMT in Metastasis and Therapy Resistance. J Clin Med, 5(2). doi:10.3390/jcm5020017
Tanabe, S., Aoyagi, K., Yokozaki, H., Sasaki, H. (2014). Gene expression signatures for identifying diffuse-type gastric cancer associated with epithelial-mesenchymal transition. International journal of oncology, 44(6), 1955-1970. doi:10.3892/ijo.2014.2387
Tanabe, S., Quader, S., Cabral, H., Ono, R. (2020a). Interplay of EMT and CSC in Cancer and the Potential Therapeutic Strategies. Front Pharmacol, 11, 904. doi:10.3389/fphar.2020.00904
Tanabe S, Quader S, Ono R, Cabral H, Aoyagi K, Hirose A, Yokozaki H., Sasaki, H. (2020b). Molecular Network Profiling in Intestinal- and Diffuse-Type Gastric Cancer. Cancers (Basel), 12(12), 3833. doi:10.3390/cancers12123833
Zeisberg, M., & Neilson, E. G. (2009). Biomarkers for epithelial-mesenchymal transitions. J Clin Invest, 119(6), 1429-1437. doi:10.1172/JCI36183